Staurosporine
Danio rerio, Comparative Toxicogenomics Database, MeSH D019311

Effects on cell and tissue processes:
- DOCK1 protein inhibits the reaction [Staurosporine results in increased apoptotic process], in Embryonic Structures, Endothelial Cells (PMID 25586182)
- ELMO1 protein inhibits the reaction [Staurosporine results in increased apoptotic process], in Embryonic Structures, Endothelial Cells (PMID 25586182)
- Staurosporine results in increased apoptotic process, in Embryonic Structures, Endothelial Cells (PMID 25586182)
